Signalling family: CDH5 signalling
Organism: Mus musculus
Source: CellChatDB v2

Ligand -> receptor pairs (+ joins subunits):
1. Cdh5 -> Cdh5 (cell-cell contact; KEGG: mmu04514)

Ligand-side genes: Cdh5 (Cadherin-5)
Receptor genes: Cdh5 (Cadherin-5)